Ube2t (MGI:MGI:1914446)
GO-CAM causal activity model. Organism: Mus musculus.

Annotated activities:
- Ube2t has ubiquitin conjugating enzyme activity [sequence orthology: GO_REF:0000008]